N-(2-(2-ethyl-8,9-dihydrofuro(3,2-c)pyrazolo(1,5-a)pyridin-1-yl)ethyl)acetamide
Homo sapiens, Comparative Toxicogenomics Database, MeSH C561057

N-(2-(2-ethyl-8,9-dihydrofuro(3,2-c)pyrazolo(1,5-a)pyridin-1-yl)ethyl)acetamide binds to protein:
- MTNR1A, MTNR1B (PMID 21568291)
